A mathematical model

Compartments: compartment (size 1) NCIT:C94498

Species
- C_PCC: initial 1e+09; BTO:0000584
- P_PSC: initial 5.6e+06; CL:0002410
- E_CD8: initial 8.736e+08; NCIT:C12542
- N_Killer: initial 4.816e+08; CL:0000623
- H_T_Helper: initial 2.1168e+09; BTO:0002417
- R_T_Regulatory: initial 1.5876e+08; BTO:0004520

Reactions
1. Tumor_Growth: (nothing) => C_PCC
   modifier: P_PSC
   rate = compartment * Function_for_Tumor_Growth(k_c, mu_c, P_PSC, C_PCC, a_c)
   NCIT:C36294
2. Tumor_Interaction_NK: C_PCC => (nothing)
   modifier: N_Killer (raises the rate)
   rate = compartment * Function_for_Tumor_Interaction_NK(b_c, N_Killer, C_PCC)
   GO:0002420
3. Tumor_Removal_CD8: C_PCC => (nothing)
   modifiers: E_CD8 (raises the rate), R_T_Regulatory (lowers the rate)
   rate = compartment * Function_for_Tumor_Removal_CD8(d_c, E_CD8, C_PCC, r_1, R_T_Regulatory, r_2, gamma_2_tau_3)
   GO:0002419
4. PSC_Growth: (nothing) => P_PSC
   modifier: C_PCC (raises the rate)
   rate = compartment * Function_for_PSC_Growth(k_p, f_p, C_PCC, mu_p, P_PSC, a_p)
   NCIT:C18081
5. PSC_Death: P_PSC => (nothing)
   rate = compartment * lambda_p * P_PSC
   GO:0008219
6. CD8_Growth_Constant: (nothing) => E_CD8
   rate = compartment * Constant_flux__irreversible(a_e)
   NCIT:C18081
7. CD8_Death_Natural: E_CD8 => (nothing)
   rate = compartment * b_e * E_CD8
   GO:0008219
8. CD8_Inactivation: E_CD8 => (nothing)
   modifier: C_PCC (raises the rate)
   rate = compartment * Function_for_CD8_Inactivation(c_e, E_CD8, C_PCC)
   GO:0008219
9. CD8_Recruitment_NK: (nothing) => E_CD8
   modifiers: N_Killer (raises the rate), C_PCC (raises the rate)
   rate = compartment * Function_for_CD8_Recruitment_NK(r_e, N_Killer, C_PCC)
   GO:0072683
10. CD8_Proliferation_Stimulation_IL-2: (nothing) => E_CD8
   modifier: H_T_Helper (raises the rate)
   rate = compartment * Function_for_CD8_Proliferation_Stimulation_IL_2(p_e, H_T_Helper, E_CD8, g_e, tau_1_alpha_1)
   NCIT:C18081
11. CD8_Proliferation_Stimulation_IFNG: (nothing) => E_CD8
   modifiers: N_Killer (raises the rate), H_T_Helper (raises the rate)
   rate = compartment * Function_for_CD8_Proliferation_Stimulation_IFNG(f_e, E_CD8, beta_1_tau_2, beta_2_tau_2, N_Killer, beta_3_tau_2, H_T_Helper, h_e)
   NCIT:C18081
12. CD8_Death_Treg: E_CD8 => (nothing)
   modifier: R_T_Regulatory (raises the rate)
   rate = compartment * Function_for_CD8_Death_Treg(delta_e, R_T_Regulatory, E_CD8)
   GO:0001906
13. NK_Growth_Constant: (nothing) => N_Killer
   rate = compartment * Constant_flux__irreversible(a_n)
14. NK_Death: N_Killer => (nothing)
   rate = compartment * b_n * N_Killer
   GO:0008219
15. NK_Inactivation: N_Killer => (nothing)
   modifier: C_PCC (raises the rate)
   rate = compartment * Function_for_NK_Inactivation(c_n, N_Killer, C_PCC)
   GO:0008219
16. NK_Proliferation_Stimulation_IL-2: (nothing) => N_Killer
   modifier: H_T_Helper (raises the rate)
   rate = compartment * Function_for_NK_Proliferation_Stimulation_IL_2(p_n, N_Killer, g_n, H_T_Helper, tau_1_alpha_1)
   NCIT:C18081
17. NK_Proliferation_Stimulation_IFNG: (nothing) => N_Killer
   modifiers: E_CD8 (raises the rate), H_T_Helper (raises the rate)
   rate = compartment * Function_for_NK_Proliferation_Stimulation_IFNG(f_n, N_Killer, beta_1_tau_2, E_CD8, beta_2_tau_2, beta_3_tau_2, H_T_Helper, h_n)
   NCIT:C18081
18. NK_Death_Treg: N_Killer => (nothing)
   rate = compartment * delta_n * N_Killer
   GO:0001906
19. Thelp_Growth_Constant: (nothing) => H_T_Helper
   rate = compartment * Constant_flux__irreversible(a_h)
   NCIT:C18081
20. Thelp_Death_Natural: H_T_Helper => (nothing)
   rate = compartment * b_h * H_T_Helper
   GO:0008219
21. Thelp_Proliferation_Stimulation_IL-2: (nothing) => H_T_Helper
   rate = compartment * Function_for_Thelp_Proliferation_Stimulation_IL_2(p_h, H_T_Helper, g_h, tau_1_alpha_1)
   NCIT:C18081
22. Thelp_Proliferation_Stimulation_IFNG: (nothing) => H_T_Helper
   modifiers: E_CD8 (raises the rate), N_Killer (raises the rate)
   rate = compartment * Function_for_Thelp_Proliferation_Stimulation_IFNG(f_h, H_T_Helper, beta_1_tau_2, E_CD8, beta_2_tau_2, N_Killer, beta_3_tau_2, h_h)
   NCIT:C18081
23. Thelp_Death_Treg: H_T_Helper => (nothing)
   modifier: R_T_Regulatory (raises the rate)
   rate = compartment * Function_for_Thelp_Death_Treg(delta_h, R_T_Regulatory, H_T_Helper)
   GO:0001906
24. Treg_Growth_Constant: (nothing) => R_T_Regulatory
   rate = compartment * Constant_flux__irreversible(a)
   NCIT:C18081
25. Treg_Death_Natural: R_T_Regulatory => (nothing)
   rate = compartment * delta_r * R_T_Regulatory
   GO:0008219
26. Treg_Origination_Thelp: (nothing) => R_T_Regulatory
   modifier: H_T_Helper (raises the rate)
   rate = compartment * Function_for_Treg_Origination_Thelp(b_r, H_T_Helper)
   GO:0030217
27. Treg_Origination_CD8: (nothing) => R_T_Regulatory
   modifier: E_CD8 (raises the rate)
   rate = compartment * Function_for_Treg_Origination_CD8(a_r, E_CD8)
   GO:0030217
28. Treg_Proliferation_Stimulation_IL-2: (nothing) => R_T_Regulatory
   modifier: H_T_Helper (raises the rate)
   rate = compartment * Function_for_Treg_Proliferation_Stimulation_IL_2(p_r, H_T_Helper, R_T_Regulatory, g_r, tau_1_alpha_1)
   NCIT:C18081
29. Treg_Lysis_NK: R_T_Regulatory => (nothing)
   modifier: N_Killer (raises the rate)
   rate = compartment * Function_for_Treg_Lysis_NK(r, N_Killer, R_T_Regulatory)
   GO:0001906

Rules and equations
- mu_c = 0.1 * ModelValue_2 * ModelValue_8
- k_p = 0.1 * ModelValue_0

Functions
- Constant_flux__irreversible(v) = v
- Function_for_PSC_Growth(k_p, f_p, C, mu_p, P, a_p) = (k_p + f_p * C / (mu_p + C)) * P * (1 - a_p * P)
- Function_for_Tumor_Removal_CD8(d_c, E, C, r_1, R, r_2, gamma_2_tau_3) = d_c * E * C / ((1 + r_1 * R) * (1 + r_2 * gamma_2_tau_3 * C))
- Function_for_CD8_Recruitment_NK(r_e, N, C) = r_e * N * C
- Function_for_Tumor_Interaction_NK(b_c, N, C) = b_c * N * C
- Function_for_CD8_Inactivation(c_e, E, C) = c_e * E * C
- Function_for_CD8_Proliferation_Stimulation_IL_2(p_e, H, E, g_e, tau_1_alpha_1) = p_e * H * E / (g_e * tau_1_alpha_1 + H)
- Function_for_CD8_Proliferation_Stimulation_IFNG(f_e, E, beta_1_tau_2, beta_2_tau_2, N, beta_3_tau_2, H, h_e) = f_e * E * (beta_1_tau_2 * E + beta_2_tau_2 * N + beta_3_tau_2 * H) / (h_e + beta_1_tau_2 * E + beta_2_tau_2 * N + beta_3_tau_2 * H)
- Function_for_CD8_Death_Treg(delta_e, R, E) = delta_e * R * E
- Function_for_NK_Proliferation_Stimulation_IL_2(p_n, N, g_n, H, tau_1_alpha_1) = p_n * H * N / (g_n * tau_1_alpha_1 + H)
- Function_for_NK_Proliferation_Stimulation_IFNG(f_n, N, beta_1_tau_2, E, beta_2_tau_2, beta_3_tau_2, H, h_n) = f_n * N * (beta_1_tau_2 * E + beta_2_tau_2 * N + beta_3_tau_2 * H) / (h_n + beta_1_tau_2 * E + beta_2_tau_2 * N + beta_3_tau_2 * H)
- Function_for_Thelp_Proliferation_Stimulation_IFNG(f_h, H, beta_1_tau_2, E, beta_2_tau_2, N, beta_3_tau_2, h_h) = f_h * H * (beta_1_tau_2 * E + beta_2_tau_2 * N + beta_3_tau_2 * H) / (h_h + beta_1_tau_2 * E + beta_2_tau_2 * N + beta_3_tau_2 * H)
- Function_for_Thelp_Proliferation_Stimulation_IL_2(p_h, H, g_h, tau_1_alpha_1) = p_h * H * H / (g_h * tau_1_alpha_1 + H)
- Function_for_NK_Inactivation(c_n, N, C) = c_n * N * C
- Function_for_Treg_Origination_CD8(a_r, E) = a_r * E
- Function_for_Tumor_Growth(k_c, mu_c, P, C, a_c) = (k_c + mu_c * P) * C * (1 - a_c * C)
- Function_for_Thelp_Death_Treg(delta_h, R, H) = delta_h * R * H
- Function_for_Treg_Lysis_NK(r, N, R) = r * N * R
- Function_for_Treg_Proliferation_Stimulation_IL_2(p_r, H, R, g_r, tau_1_alpha_1) = p_r * H * R / (g_r * tau_1_alpha_1 + H)
- Function_for_Treg_Origination_Thelp(b_r, H) = b_r * H

Parameters
k_c = 0.0195; a_c = 1.02e-11; b_c = 1.5e-11; d_c = 7.87e-05; r_1 = 0.345; r_2 = 0.286; a_p = 1.7857e-09; f_p = 0.125; mu_p = 5.6e+07; lambda_p = 0.015; a_e = 13000; b_e = 0.02
c_e = 3.42e-12; r_e = 5e-12; p_e = 0.125; g_e = 0.3; f_e = 0.125; h_e = 0.3; delta_e = 1e-10; a_n = 130000; b_n = 0.015; c_n = 1e-13; p_n = 0.125; g_n = 0.3
f_n = 0.125; h_n = 0.3; delta_n = 1e-10; a_h = 360000; b_h = 0.0012; p_h = 0.125; g_h = 0.3; f_h = 0.125; h_h = 0.3; delta_h = 1e-10; a = 560000; delta_r = 0.023
a_r = 0.0002; b_r = 0.0004; p_r = 0.125; g_r = 0.3; r = 1e-11; tau_1_alpha_1 = 2.2483e+11; beta_1_tau_2 = 4.4691e-13; beta_2_tau_2 = 4.4691e-13; beta_3_tau_2 = 4.4691e-13; gamma_2_tau_3 = 4.4691e-13; k_R = 1.5e-11; ModelValue_2 (Initial for a_c) = 1.02e-11
ModelValue_8 (Initial for a_p) = 1.7857e-09; ModelValue_0 (Initial for k_c) = 0.0195

Initial assignments
- ModelValue_2 = a_c
- ModelValue_8 = a_p
- ModelValue_0 = k_c

This is He2017 - A mathematical model of pancreatic cancer with two kinds of treatments (BioModels BIOMD0000000811).

Publication: doi:10.1142/S021833901750005X
Annotated as: NCIT:C71757, NCIT:C36294, NCIT:C3305

This is a mathematical model of pancreatic cancer which includes descriptions of regulatory T cell activity and inhibition therapy. Descriptions of cytokine induced killer immunotherapy are also included.
Publication: A mathematical model of pancreatic cancer with two kinds of treatments | He, D.-H., Xu, J.-X. | Journal of Biological Systems , 3/ 2017 , Volume 25 , Issue 1 , pages: 83-104 , DOI: 10.1142/S021833901750005X | Department of Mathematics, Zhejiang International Studies University, HangZhou, 310012, China | In this paper, we investigate a mathematical model of pancreatic cancer, which extends the existing pancreatic cancer models with regulatory T cells (Tregs) and Treg inhibitory therapy. The model consists of tumor-immune interaction and immune suppression from Tregs. In the absence of treatments, we first characterize the system dynamics by locating equilibrium points and determining stability properties. Next, cytokine induced killer (CIK) immunotherapy is incorporated. Numerical simulations of prognostic results illustrate that the median overall survival associated with treatment can be prolonged approximately from 7 to 13 months, which is consistent with the clinical data. Furthermore, we consider cyclophosphamide (CTX) therapy as well as the combined therapy with CIK and CTX. Intensive simulation results suggest that both CTX therapy and the combined CIK/CTX therapy can reduce the number of Tregs and increase the overall survival (OS), but Tregs and tumor cells will gradually rise to equilibrium state as long as therapies are ceased.